# Ilarvirus methyltransferase/helicase
KEGG ortholog K26863
Symbol: gp1
